PKA activation signaling ( GPCR signaling (cholera toxin) )
Source: INOH, through Pathway Commons. Organism: Homo sapiens.
The pairs below are inferred automatically from reactions and complexes. Any citations are for those, not for the pair itself. Where INOH names a whole class, such as kinases, every member is listed, tested or not.

Network:
- 3',5'-cyclic AMP affects PRKACA [PMID 17369818, 18784251, 18799465]; PRKACB, PRKAR1A, PRKAR1B [PMID 17369818, 18784251]; PRKACG, PRKAR2A, PRKAR2B.
- ATP is consumed under control of ADCY1, ADCY10, ADCY2, ADCY3, ADCY4, ADCY6, ADCY7, ADCY8, ADCY9 [PMID 7814360, 12834807, 14734786]; ADCY5 [PMID 7814360, 12834807, 14734786, 15521361].
- ATP is used to produce 3',5'-cyclic AMP [PMID 6285339, 7814360, 12724328, 12834807, 14734786, 15521361].
- Each of ADCY1, ADCY10, ADCY2, ADCY3, ADCY4, ADCY6, ADCY7, ADCY8, ADCY9 controls production of 3',5'-cyclic AMP [PMID 7814360, 12834807, 14734786].
- ADCY5 controls production of 3',5'-cyclic AMP [PMID 7814360, 12834807, 14734786, 15521361].
- Found in complexes with one another: ADCY1, GNAS.
- Found in complexes with one another: ADCY10, GNAS.
- Found in complexes with one another: ADCY2, GNAS.
- Found in complexes with one another: ADCY3, GNAS.
- Found in complexes with one another: ADCY4, GNAS.
- Found in complexes with one another: ADCY5, GNAS.
- Found in complexes with one another: ADCY6, GNAS.
- Found in complexes with one another: ADCY7, GNAS.
- Found in complexes with one another: ADCY8, GNAS.
- Found in complexes with one another: ADCY9, GNAS.
- Found in complexes with one another: PRKACA, PRKAR1A [PMID 15023366].
- Found in complexes with one another: PRKACA, PRKAR1B [PMID 15023366].
- Found in complexes with one another: PRKACA, PRKAR2A [PMID 11799244, 15023366].
- Found in complexes with one another: PRKACA, PRKAR2B [PMID 15023366].
- Found in complexes with one another: PRKACB, PRKAR1A [PMID 15023366].
- Found in complexes with one another: PRKACB, PRKAR1B [PMID 15023366].
- Found in complexes with one another: PRKACB, PRKAR2A [PMID 15023366].
- Found in complexes with one another: PRKACB, PRKAR2B [PMID 15023366].
- Found in complexes with one another: PRKACG, PRKAR1A [PMID 15023366].
- Found in complexes with one another: PRKACG, PRKAR1B [PMID 15023366].
- Found in complexes with one another: PRKACG, PRKAR2A [PMID 15023366].
- Found in complexes with one another: PRKACG, PRKAR2B [PMID 15023366].

Genes (18): ADCY1, ADCY10, ADCY2, ADCY3, ADCY4, ADCY5, ADCY6, ADCY7, ADCY8, ADCY9, GNAS, PRKACA, PRKACB, PRKACG, PRKAR1A, PRKAR1B, PRKAR2A, PRKAR2B
Small molecules (2): 3',5'-cyclic AMP; ATP